beta-alaninamide amidohydrolase
KEGG reaction R09648

## Equation
beta-Alaninamide + H2O <=> beta-Alanine + Ammonia

## Compounds
H2O (C00001, H2O)
Ammonia (C00014, NH3)
beta-Alanine (C00099, C3H7NO2)
beta-Alaninamide (C19779, C3H8N2O)

## Substrate-product pairs
beta-Alanine / beta-Alaninamide (RC00010)

## Enzymes
(R)-amidase (EC 3.5.1.100)

## Cross-references
RHEA: 26549
